Organism: Pseudomonas aeruginosa PAO1
Location: Cytoplasmic
Specific function: transferase activity

Protein: probable transferase (PA3853)